Pathway: L-methionine biosynthesis via salvage pathway
Organism: Anaeromyxobacter sp. (strain K)

Class: Amino-acid biosynthesis

Sub-pathway: L-methionine from S-methyl-5-thio-alpha-D-ribose 1-phosphate
Step 1 of 6: Methylthioribose-1-phosphate isomerase, gene mtnA (AnaeK_4317), UniProt B4UIU8, EC 5.3.1.23
  5-(methylsulfanyl)-alpha-D-ribose 1-phosphate = 5-(methylsulfanyl)-D-ribulose 1-phosphate [RHEA:19989]
  Function: Catalyzes the interconversion of methylthioribose-1-phosphate (MTR-1-P) into methylthioribulose-1-phosphate (MTRu-1-P).
  Evidence for the pathway: by sequence model
